Etidronic Acid
Homo sapiens, Comparative Toxicogenomics Database, MeSH D012968

Etidronic Acid results in increased activity of protein:
- NR1I2 (PMID 25455453)

Interactions in context:
- Etidronic Acid inhibits the reaction [Polyethylene affects the secretion of TNF protein] (PMID 10413987)
